EC 5.5.1.6: chalcone isomerase

Other names: chalcone--flavanone isomerase
Class: Isomerases (EC 5.-.-.-) > Intramolecular lyases (EC 5.5.-.-) > Intramolecular lyases (EC 5.5.1.-)
Reaction catalysed:
- a chalcone = a flavanone
Rhea reactions: 2',4,4',6'-tetrahydroxychalcone = (2S)-naringenin (RHEA:79891); a (E)-2'-hydroxy-chalcone = a flavanone (RHEA:80007)
Pathways recorded on its proteins:
- Secondary metabolite biosynthesis; flavonoid biosynthesis (53)

Swiss-Prot proteins (53 in 36 organisms):
- Allium cepa (Onion): CHI (Q6QHK0)
- Arabidopsis lyrata subsp. petraea (Northern rock-cress) (Cardaminopsis petraea): CHI (Q9LKC3)
- Arabidopsis thaliana (Mouse-ear cress): CHI1 (P41088), CHI2 (Q9FKW3), CHI3 (Q8VZW3)
- Aspergillus candidus: cfok (A0A2I2F2J6)
- Callistephus chinensis (China aster) (Callistemma chinense): CHI (Q42663)
- Camellia sinensis (Tea plant) (Thea sinensis): CHI (Q45QI7)
- Canna generalis (Canna lily) (Canna glauca x Canna indica): CHI (Q3Y4F4)
- Chrysanthemum morifolium (Florist's daisy) (Dendranthema grandiflorum): CHI1 (A1E260), CHI2 (A1E261)
- Citrus sinensis (Sweet orange) (Citrus aurantium var. sinensis): CHI (Q9ZWR1)
- Clitoria ternatea (Butterfly pea): CHI (A4F1Q8)
- Dianthus caryophyllus (Carnation) (Clove pink): CHI (Q43754)
- Elaeagnus umbellata (Autumn olive) (Elaeagnus crispa): CHI (O65333)
- Eustoma russellianum (Showy prairie gentian) (Eustoma grandiflorum): CHI (Q6BEH3)
- Fragaria ananassa (Strawberry) (Fragaria chiloensis x Fragaria virginiana): CHI1 (Q4AE11), CHI2 (Q4AE12)
- Gentiana triflora (Clustered gentian): CHI (Q565D8)
- Glycine max (Soybean) (Glycine hispida): CHI1B1 (Q53B75), CHI1B2 (Q53B70), CHI1A (Q93XE6), CHI1 (O81980), CHI2-A (Q53B74), CHI2-B (A7ISP5), CHI3 (A7ISP6)
- Gossypium hirsutum (Upland cotton) (Gossypium mexicanum): CHI (A2IBF8)
- Hordeum vulgare (Barley): CHI (Q8S3X0)
- Humulus lupulus (European hop): CHIL1 (A0A2U7XUH7), CHIL2 (A0A2U7XUE3)
- Ipomoea batatas (Sweet potato) (Convolvulus batatas): CHI (Q8S911)
- Ipomoea purpurea (Common morning glory) (Pharbitis purpurea): CHI (O22604)
- Lotus japonicus (Lotus corniculatus var. japonicus): CHI1 (Q8H0G2), CHI2 (Q8H0G1), CHI3 (Q8H0F6)
- Medicago sativa (Alfalfa): CHI1 (P28012), CHI2 (P28013)
- Nicotiana tabacum (Common tobacco): CHI (Q33DL3)
- Oryza sativa subsp. indica (Rice): CHI (A2XNF0)
- Oryza sativa subsp. japonica (Rice): CHI (Q84T92)
- Petunia hybrida (Petunia): CHI1 (P11650), CHI2 (P11651), CHI3 (Q9M5B3)
- Phaseolus vulgaris (Kidney bean) (French bean): CHI (P14298)
- Pisum sativum (Garden pea) (Lathyrus oleraceus): CHI (P41089)
- Pueraria montana var. lobata (Kudzu vine) (Pueraria lobata): CHI (Q43056)
- Pyrus communis (Pear) (Pyrus domestica): CHI (A5HBK6)
- Raphanus sativus (Radish) (Raphanus raphanistrum var. sativus): CHI (O22651)
- Saussurea medusa (Saw-wort): CHI (Q8LKP9)
- Verbena hybrida (Garden vervain) (Verbena hortensis): CHI (Q2PF16)
- Vitis vinifera (Grape): CHI1 (P51117), CHI2 (A5ANT9)
- Zea mays (Maize): CHI (Q08704)
